Ovarian Carcinoma
Organism: Homo sapiens
Source: DisGeNet, disease

Members (35):
- AKT1, AKT2, ATM, ATR, BARD1, BRAF, BRCA1, BRCA2, BRIP1, CCNE1, CDH1, CDK12, CHEK2, CTNNB1, ERBB2, ERCC4, ERCC6, ESR1, KRAS, MAP2K1, MLH1, MSH2, MSH6, OPCML, PALB2, PIK3CA, PIK3R1, PMS1, PMS2, PTEN, RNF43, RRAS2, SMARCA4, STK11, TP53